(Z)-methyl(oxido)(1-phenylpropan-2-ylidene)azanium (cpd34116) in ModelSEED biochemistry

formula C10H13NO, charge 0, mass 163.219; SMILES C/C(Cc1ccccc1)=[N+](\C)[O-]; InChIKey SHDIBBHPJOKRNX-LUAWRHEFSA-N

MetaCyc CPD-20962

Formed in:
- NADPH + O2 + H+ + N-methyl-N-[(2S)-1-phenylpropan-2-yl]hydroxylamine => 2 H2O + NADP + (Z)-methyl(oxido)(1-phenylpropan-2-ylidene)azanium (rxn43636)
Consumed in:
- (Z)-methyl(oxido)(1-phenylpropan-2-ylidene)azanium => Phenylacetone (rxn45748)